iAM_Pv461: genome-scale metabolic model of Plasmodium vivax Sal-1
A model in the BiGG Models knowledgebase.

The model has 1078 reactions, 909 metabolites and 461 genes. Metabolites by compartment: cytosol 531, chloroplast 109, extracellular space 107, mitochondria 82, golgi apparatus 45, endoplasmic reticulum 26, lysosome 9.
The model file names no subsystems; reactions are grouped by the subsystem or pathway that their identifiers have in BiGG, VMH, KEGG or MetaCyc, so a group may be only a fragment of its pathway.

Subsystems (reactions, genes):
- Reactions with no subsystem: 301, 164
- Transport: 117, 35
- Transport, extracellular: 97, 21
- Extracellular exchange: 92, 0
- Cofactor and Prosthetic Group Biosynthesis: 55, 41
- Nucleotide Salvage Pathway: 54, 33
- Fatty acid biosynthesis: 31, 8
- Transport, Mitochondrial: 23, 10
- Glycolysis / Gluconeogenesis: 18, 23
- Transport, chloroplast: 17, 2
- Arginine and proline metabolism: 14, 7
- Purine and Pyrimidine Biosynthesis: 14, 13
- Alternate Carbon Metabolism: 10, 8
- Glycerophospholipid metabolism: 10, 7
- Tyrosine, Tryptophan, and Phenylalanine Metabolism: 10, 4
- Folate Metabolism: 9, 7
- Citric Acid Cycle: 9, 17
- Pentose phosphate pathway: 9, 6
- Oxidative Phosphorylation: 9, 28
- Intracellular demand: 9, 0
- Porphyrin and chlorophyll metabolism: 8, 5
- Fatty acid activation: 7, 5
- Valine, leucine, and isoleucine metabolism: 7, 6
- Intracellular source/sink: 7, 0
- Biosynthesis of steroids: 6, 5
- Glutamate metabolism: 6, 7
- Inositol phosphate metabolism: 6, 7
- Transport, mitochondria: 5, 2
- Cell Envelope Biosynthesis: 4, 4
- Methylglyoxal Metabolism: 4, 5
- Cysteine Metabolism: 4, 4
- Anaplerotic Reactions: 4, 6
- Nucleotides: 4, 6
- Heme Biosynthesis: 3, 1
- Fructose and mannose metabolism: 3, 3
- Glycine and Serine Metabolism: 3, 9
- Transport, Lysosomal: 3, 12
- Transport, Golgi Apparatus: 3, 0
- Methionine Metabolism: 3, 3
- NAD Metabolism: 3, 2
- Vitamin B6 metabolism: 3, 2
- Fatty Acid Metabolism: 3, 8
- Tetrahydrobiopterin: 3, 2
- Selenoamino acid metabolism: 3, 1
- Valine, leucine and isoleucine degradation: 2, 2
- Terpenoid backbone biosynthesis: 2, 1
- Glycine, serine and threonine metabolism: 2, 3
- Glutathione metabolism: 2, 6
- Pyruvate metabolism: 2, 1
- Histidine metabolism: 2, 3
- Thiamine metabolism: 2, 2
- Biomass and maintenance functions: 2, 1
- Lysine metabolism: 2, 0
- Fatty acid elongation: 2, 2
- Transport, Golgi: 2, 0
- Urea cycle/amino group metabolism: 2, 2
- Alanine and Aspartate Metabolism: 2, 2
- Aminosugar metabolism: 2, 2
- Sphingolipid metabolism: 2, 2
- ROS Detoxification: 2, 2
- Membrane Lipid Metabolism: 2, 3
- Aminosugars metabolism: 2, 1
- TCA cycle: 2, 1
- Amino acid metabolism: Cysteine and Methionine metabolism: 1, 2
- Fatty Acid Degradation: 1, 5
- Cholesterol metabolism: 1, 1
- N-Glycan biosynthesis: 1, 1
- Glutamate metabolism;Nitrogen metabolism;Arginine and proline metabolism: 1, 2
- Threonine and Lysine Metabolism: 1, 2
- Biosynthesis of steroids: Terpenoid backbone synthesis: 1, 1
- Transport of unknown mechanism: 1, 0
- Glycolysis / Gluconeogenesis;Carbon fixation: 1, 2
- Tryptophan metabolism: 1, 1
- Transport, fatty acids: 1, 0
- Amino acid metabolism: Lysine degradation: 1, 1
- Biotin metabolism: 1, 2
- Propanoate metabolism: 1, 1
- Transport, cytosol: 1, 0
- Butanoate metabolism: 1, 0
- Ubiquinone and other terpenoid-quinone biosynthesis: 1, 1
- Teichoic acid biosynthesis: 1, 1
- Transport, Endoplasmic Reticular: 1, 0
- PHB byosynthesis: 1, 1
- Glycolysis/Gluconeogenesis/Entner-Doudoroff pathway: 1, 1
- TCA cycle;Oxidative phosphorylation: 1, 3
- Cofactor and Prosthetic Group Metabolism: 1, 5
- Fatty acid synthesis: 1, 5
- Protein synthesis: 1, 0
- Murein Recycling: 1, 0
- Riboflavin metabolism: 1, 2

Biomass reaction Biomass: 0.0001 Pentaglutamyl folate (THF) [cytosol] + 0.209 L-Alanine [cytosol] + 0.194 L-Arginine [cytosol] + 0.287 L-Asparagine [cytosol] + 0.217 L-Aspartate [cytosol] + 32.369 ATP [cytosol] + 0.01 Cardiolipin(plasmodium) [mitochondria] + 0.0001 Coenzyme A [cytosol] + 0.071 CTP [cytosol] + 0.073 L-Cysteine [cytosol] + 0.015 DATP [cytosol] + 0.011 DCTP [cytosol] + 0.011 DGTP [cytosol] + 0.015 DTTP [cytosol] + 0.0001 Flavin adenine dinucleotide oxidized [cytosol] + 0.0001 GDP-L-fucose [cytosol] + 0.0001 GDP-D-mannose [cytosol] + 0.13 L-Glutamine [cytosol] + 0.306 L-Glutamate [cytosol] + 0.262 Glycine [cytosol] + 0.0001 Reduced glutathione [cytosol] + 0.085 GTP [cytosol] + 32.369 H2O [cytosol] + 0.108 L-Histidine [cytosol] + 0.222 L-Isoleucine [cytosol] + 0.326 L-Leucine [cytosol] + 0.0001 Lipoate (protein bound) [mitochondria] + 0.358 L-Lysine [cytosol] + 0.133 Mannosyl,phosphoethanolaminyl,trimannosyl-glucosaminyl-acylphosphatidyl inositol(plasmodium,C18:0,C18:1,C16:0) [endoplasmic reticulum] + 0.08 L-Methionine [cytosol] + 0.0001 Nicotinamide adenine dinucleotide [cytosol] + 0.0001 Nicotinamide adenine dinucleotide phosphate [cytosol] + 0.000572 Phosphatidyl inositol(plasmodium,C16:0,C16:0) [cytosol] + 0.000572 Phosphatidyl inositol(plasmodium,C16:0,C18:0) [cytosol] + 0.000572 Phosphatidyl inositol(plasmodium,C16:0,C18:1) [cytosol] + 0.000772 Phosphatidyl inositol(plasmodium,C18:0,C18:0) [cytosol] + 0.000772 Phosphatidyl inositol(plasmodium,C18:0,C18:1) [cytosol] + 0.001741 Phosphatidyl inositol(plasmodium,C18:1,C18:1) [cytosol] + 0.010863 Phosphatidyl choline(plasmodium,C16:0,C16:0) [cytosol] + 0.010863 Phosphatidyl choline(plasmodium,C16:0,C18:0) [cytosol] + 0.010863 Phosphatidyl choline(plasmodium,C16:0,C18:1) [cytosol] + 0.010863 Phosphatidyl choline(plasmodium,C16:0,C18:2) [cytosol] + 0.010863 Phosphatidyl choline(plasmodium,C16:0,C20:4) [cytosol] + 0.017954 Phosphatidyl choline(plasmodium,C18:1,C18:1) [cytosol] + 0.017954 Phosphatidyl choline(plasmodium,C18:1,C18:2) [cytosol] + 0.015775 Phosphatidyl choline(plasmodium,C18:2,C18:2) [cytosol] + 0.006724 Phosphatidyl ethanolamine(plasmodium,C16:0,C16:0) [cytosol] + 0.006724 Phosphatidyl ethanolamine(plasmodium,C16:0,C18:1) [cytosol] + 0.006724 Phosphatidyl ethanolamine(plasmodium,C16:0,C18:2) [cytosol] + 0.007206 Phosphatidyl ethanolamine(plasmodium,C18:1,C18:1) [cytosol] + 0.007206 Phosphatidyl ethanolamine(plasmodium,C18:1,C18:2) [cytosol] + 0.008869 Phosphatidyl ethanolamine(plasmodium,C18:2,C18:2) [cytosol] + 0.006549 Phosphatidyl ethanolamine(plasmodium,C20:4,C20:4) [cytosol] + 0.169 L-Phenylalanine [cytosol] + 0.0001 Protoheme [cytosol] + 0.143 L-Proline [cytosol] + 0.001543 Phosphatidyl serine(plasmodium,C18:0,C18:1) [cytosol] + 0.001543 Phosphatidyl serine(plasmodium,C18:0,C20:4) [cytosol] + 0.001231 Phosphatidyl serine(plasmodium,C18:1,C18:1) [cytosol] + 0.001231 Phosphatidyl serine(plasmodium,C18:1,C20:4) [cytosol] + 0.001451 Phosphatidyl serine(plasmodium,C20:4,C20:4) [cytosol] + 0.044 Putrescine [cytosol] + 0.0001 Pyridoxal 5'-phosphate [cytosol] + 0.0001 Ubiquinol-8 [mitochondria] + 0.32 L-Serine [cytosol] + 0.00463 N-(hexadecanoyl)-sphing-4-enine-1-phosphocholine [golgi apparatus] + 0.0032 N-(octadecanoyl)-sphing-4-enine-1-phosphocholine [golgi apparatus] + 0.003171 N-(tetracosanoyl)-sphing-4-enine-1-phosphocholine [golgi apparatus] + 0.027 Spermidine [cytosol] + 4e-05 1-hexadecanoyl-2,3-dioctadecanoyl-sn-glycerol [cytosol] + 1.4e-05 1,2-dioctadecanoyl-3-(9Z-octadecenoyl)-sn-glycerol [cytosol] + 1.4e-05 Triacylglycerol(18:0/18:1(9Z)/16:0) or 1-palmitoyl-2-stearoyl-3-oleoyl-glycerol [cytosol] + 3.2e-05 1-(9Z-octadecenoyl)-2,3-di-(9Z,12Z-octadecadienoyl)-sn-glycerol [cytosol] + 0.0001 Thiamine diphosphate [cytosol] + 0.171 L-Threonine [cytosol] + 0.025 L-Tryptophan [cytosol] + 0.159 L-Tyrosine [cytosol] + 0.072 UTP [cytosol] + 0.208 L-Valine [cytosol] => 32.369 ADP [cytosol] + 32.369 H+ [cytosol] + 32.369 Phosphate [cytosol]